# calcium channel flower
KEGG ortholog K28657
Symbol: CACFD

Functional classification:
* KEGG Orthology (KO) > Brite Hierarchies > Protein families: signaling and cellular processes > Transporters
* Transporters > Other transporters > Pores ion channels

Genes in model organisms:
* Homo sapiens (human): CACFD1
* Mus musculus (house mouse): Cacfd1
* Drosophila melanogaster (fruit fly): fwe
* Caenorhabditis elegans (nematode): flwr-1
* Rattus norvegicus (rat): Cacfd1
* Danio rerio (zebrafish): cacfd1

Cross-references:
* GO: 0005262
* TC: 1.A.55.1 1.A.55.2 1.A.55.3

References:
* Yao CK et al. A synaptic vesicle-associated Ca2+ channel promotes endocytosis and couples exocytosis to endocytosis. Cell 138:947-60 (2009) doi:10.1016/j.cell.2009.06.033
* Madan E et al. Flower isoforms promote competitive growth in cancer. Nature 572:260-264 (2019) doi:10.1038/s41586-019-1429-3
